Zymomonas mobilis ZM4 (BioModels BIOMD0000001088): Exchange and demand reactions
Organism: Zymomonas mobilis
69 reactions.

Boundary reactions, extracellular, leaves the system: external Ammonia; NH3; external Sulfate; Sulfuric acid; external Succinate; Succinic acid; Butanedionic acid; Ethylenesuccinic acid; external Fumarate; Fumaric acid; trans-Butenedioic acid; external (S)-Malate; L-Malate; L-Apple acid; L-Malic acid; L-2-Hydroxybutanedioic acid; Malate; Malic acid; external Sodium cation; Na+; Sodium(1+); Sodium ion; external CO2; Carbon dioxide; external D-Sorbitol; D-Glucitol; L-Gulitol; Sorbitol; external Acetate; Acetic acid; Ethanoic acid; external (R)-Lactate; D-Lactate; D-Lactic acid; D-2-Hydroxypropanoic acid; D-2-Hydroxypropionic acid; external Formate; Methanoic acid; Formic acid; Levan,(2,6-beta-D-Fructosyl)n+1; external Acetoin; 2-Acetoin; 3-Hydroxybutan-2-one; 3-Hydroxy-2-butanone; Dimethylketol; external Nicotinate; Nicotinic acid; Niacin; 3-Pyridinecarboxylic acid; external Ethanol; Ethyl alcohol; Methylcarbinol; external Sucrose; Cane sugar; Saccharose; 1-alpha-D-Glucopyranosyl-2-beta-D-fructofuranoside; external Acetaldehyde; Ethanal; external Glycerol; Glycerin; 1,2,3-Trihydroxypropane; 1,2,3-Propanetriol; external Glycerone; external Dihydroxyacetone; 1,3-Dihydroxyacetone; 1,3-Dihydroxy-2-propanone; 1,3-Dihydroxypropan-2-one; external Pantothenate; Pantothenic acid; (R)-Pantothenate; external D-Fructose; Levulose; Fruit sugar; D-arabino-Hexulose; external L-Asparagine; 2-Aminosuccinamic acid; external L-Cysteine; L-2-Amino-3-mercaptopropionic acid; external L-Glutamine; L-2-Aminoglutaramic acid; external (S)-Acetoin; (S)-2-Acetoin; external Pyruvate; Pyruvic acid; 2-Oxopropanoate; 2-Oxopropanoic acid; Pyroracemic acid; external Inosine; external Riboflavin; Lactoflavin; 7,8-Dimethyl-10-ribitylisoalloxazine; Vitamin B2; external Thymidine; Deoxythymidine; external Uridine; external Cytidine; external Deoxyadenosine; 2'-Deoxyadenosine; external Deoxycytidine; 2'-Deoxycytidine; external Guanine; 2-Amino-6-hydroxypurine; external Adenine; 6-Aminopurine; external D-Gluconic acid; D-Gluconate; D-gluco-Hexonic acid; external sn-Glycerol 3-phosphate; Glycerophosphoric acid; D-Glycerol 1-phosphate; external Chorismate; Chorismic acid; (3R,4R)-3-[(1-Carboxyethenyl)oxy]-4-hydroxycyclohexa-1,5-diene-1-carboxylate; external Lactose; 1-beta-D-Galactopyranosyl-4-D-glucopyranose; beta-D-Gal-(1->4)-D-Glc; Milk sugar; external D-Galactose; D-Galactopyranose; external Nitrate;Nitric acid; Biomass.
Boundary reactions, extracellular, both ways: external Potassium cation; K+; Potassium(1+); Potassium ion; external Orthophosphate; Phosphate; Phosphoric acid; Orthophosphoric acid; external D-Glucose; Grape sugar; Dextrose; Glucose; D-Glucopyranose; external Oxygen;; external H+;Hydron; external L-Arginine; (S)-2-Amino-5-guanidinovaleric acid; L-Arg; external L-Aspartate; L-Aspartic acid; 2-Aminosuccinic acid; L-Asp; external L-Cystine; L-Dicysteine; L-alpha-Diamino-beta-dithiolactic acid; external L-Glutamate; L-Glutamic acid; L-Glutaminic acid; Glutamate; external Glycine; Aminoacetic acid; Gly; external L-Histidine; (S)-alpha-Amino-1H-imidazole-4-propionic acid; external L-Isoleucine; 2-Amino-3-methylvaleric acid; external L-Leucine; 2-Amino-4-methylvaleric acid; (2S)-alpha-2-Amino-4-methylvaleric acid; (2S)-alpha-Leucine; external L-Lysine; Lysine acid; 2,6-Diaminohexanoic acid; external L-Methionine; Methionine; L-2-Amino-4methylthiobutyric acid; external L-Phenylalanine; (S)-alpha-Amino-beta-phenylpropionic acid; external L-Proline; 2-Pyrrolidinecarboxylic acid; external L-Serine; L-2-Amino-3-hydroxypropionic acid; L-3-Hydroxy-alanine; Serine; external L-Threonine; 2-Amino-3-hydroxybutyric acid; external L-Tryptophan; Tryptophan; (S)-alpha-Amino-beta-(3-indolyl)-propionic acid; external L-Tyrosine; (S)-3-(p-Hydroxyphenyl)alanine; (S)-2-Amino-3-(p-hydroxyphenyl)propionic acid; Tyrosine; external L-Valine; 2-Amino-3-methylbutyric acid; external L-Alanine;L-2-Aminopropionic acid;L-alpha-Alanine; Externl Hydrogen;; external H2O;Water; external Magnesium cation;Mg2+;Magnesium(2+);Magnesium ion; external Fe2+; Fe(II); Ferrous ion; Iron(2+).